Quercetin (part 1 of 13)
Homo sapiens, Comparative Toxicogenomics Database, MeSH D011794

Quercetin results in decreased expression of mRNA:
- A1CF, AADAT, AASS, ABCA1, ABCA5, ABCA7, ABCB4, ABCD3, ABCG5, ABCG8, ABHD6, ABTB3, ACAA2, ACAD11, ACADSB, ACAT1, ACAT2, ACBD6, ACOT13, ACOX2, ACOX3, ACSF2, ACSL6, ACSM3, ACSM5, ACSS3, ACTB, ACTR6, ACY1, ADD3, ADGRA3, ADGRL2, ADH4, ADH5, ADH6, ADNP, ADORA2A, ADSS1, AFDN-DT, AGL, AGMAT, AGT, AGTPBP1, AGTR1, AHSG, AIG1, AKIRIN1, AKIRIN2, AKR1B10, AKR1C2, AKR1D1, ALDH1A1, ALDH1B1, ALDH2, ALDH3A2, ALDH4A1, ALDH5A1, ALDH6A1, ALDOC, ALG10, ALG14, ALG6, ALMS1, ALOX5AP, ALPK2, AMDHD1, AMMECR1, AMOTL2, AMT, ANAPC10, ANAPC4, ANG, ANGPTL4, ANGPTL8, ANK2, ANKHD1, ANKMY2, ANKRD16, ANKRD37, ANKS4B, ANLN, ANP32E, ANTXR2, ANXA6, AOX1, AP1M2, AP5M1, APBB2, APOA5, APOB, APOC1, APOC2, APOF, APOH, APOM, APPL2, AQP11, ARFGEF1, ARG1, ARHGAP11A, ARHGAP18, ARHGAP19, ARHGAP44, ARHGAP45, ARHGEF3, ARID2, ARL13B, ARL15, ARL4D, ARL6, ARL6IP5, ARLN, ARMCX5, ARRB1, ARRDC3, ARSG, ARSL, ART4, ASB9, ASGR1, ASPM, ASPSCR1, ASRGL1, ASS1, ASTE1, ATF7IP, ATG3, ATL1, ATP23, ATP5MC1, ATP7A, ATP7B, ATP8B1, ATP9A, ATXN3, AUH, AURKA, AXIN2, B3GLCT, B4GALT4, BAG2, BAG4, BAMBI, BAZ2B, BBS12, BBS2, BBS5, BBS9, BCAM, BCAT1 (PMID 21632981)
- BCOR, BDH1, BDH2, BEX1, BGLAP, BHMT, BHMT2, BIVM, BKGD, BMP4, BMPR1A, BNIP3, BNIP3L, BORA, BRD7, BTF3L4, BUB1, BUB1B, BUB3, C11orf52, HDIP1, C17orf100, C17orf58, C17orf75, C1GALT1, C1GALT1C1, C1orf115, C2CD2, C2CD5, C2orf72, MISO1, C3orf38, C4BPA, C4BPB, C5, C8A, C8B, CABLES1, CACYBP, CADM1, CADPS2, CAMKMT, CAND1, CARNMT1, CASD1, CASP3, CASP6, CAT, CAVIN2, CBR4, CBS, CCDC126, CCDC138, CCDC15, CCDC68, CCDC69, CCDC88A, CCL15, CCL16, CCN2, CCNA2, CCNB2, CCNG2, CCPG1, CCR6, CD302, CD46, CDC20, CDC25C, CDC27, CDC73, CDCA3, CDCA7L, CDH1, CDH2, CDKAL1, CDKN2C, CDKN3, CDO1, CDS1, CEBPA, CENPA, CENPC, CENPE, CENPF, CENPI, CENPK, CEP68, CEP70, CEP78, CEP83, CFAP298, CFB, CFI, CGNL1, CHCHD10, CHD1L, CHKA, CHLSN, CHML, CHN2, CHORDC1, CHST13, CHST15, CHST9, CHUK, CIDEB, CIDEC, CIPC, CKB, CKLF, CLASP2, CLCN3, CLCN5, CLDN1, CLDN14, CLGN, CLN5, CLPX, CLYBL, CMPK2, CMTM7, CMTR2, CNOT8, CNTRL, COA7, COBLL1, COG5, COG6, COIL, COL18A1, COL2A1, COMMD1, COMMD10, COMMD8, COPS4, COPS5, COQ3, CORO2A, COTL1, COX11, COX20, CPB2, CPN1, CPN2, CPQ, CPT2, CPVL, CRACD, CREB3L2 (PMID 21632981)
- CREB3L3, CRIPT, CRLF1, CRLF3, CRLS1, CRYBG1, CRYL1, CRYZL1, CSF3R, CSTF2, CTPS1, CUL4B, CUTC, CX3CL1, CYB5A, CYBC1, TXLNGY, CYP24A1, CYP3A5, CYP51A1, CYP8B1, DAB2, DAPK1, DBF4, DBH-AS1, DBR1, DCAF16, DCAF6, DCDC2, DCK, DCPH1, DCPS, DDC, DDIT3, DDIT4, DDX17, DDX20, DDX52, DECR1, DEK, DENND1A, DENR, DEPDC1, DEPDC1B, DEPDC7, DEPP1, DEPTOR, DFFB, DGAT2, DHCR24, DHCR7, DHFR2, DHX29, DHX40, DIMT1, DIO1, DKK4, DLD, DLG1, DLGAP5, DLX6, DMXL1, DMXL2, DNAAF2, DNAJA1, DNAJB4, DNAJC12, DNAJC2, DNASE1L3, DOCK4, DOK6, DOLK, DOP1A, DORIP1, DPH6, DPP4, DPY30, DPYD, DPYSL2, DROSHA, DSC2, DTD2, DTWD1, DUSP6, DYNLL1, E2F5, EAF2, ECD, ECI2, ECT2, EEF1AKMT1, EEF1AKMT2, EEIG2, EFCAB11, EFCAB7, EFNA1, EFNA4, EFR3A, EHBP1, EHHADH, EID2B, EIF4E2, ELMOD2, ELOVL6, ELP1, ENAH, ENDOD1, ENOSF1, ENPP1, ENPP2, ENPP3, ENTPD5, EOGT, EPB41L5, EPO, EPS15, ERBB3, ERCC5, ERCC6L, ERG28, ERGIC2, ERP27, ESM1, ESPN, ETNPPL, ETV4, EVA1A, EXOC2, EXOC4, EXOC5, EXOC6, EXOC8, EXOSC8, EXOSC9, EXTL2, F10, F7, FABP1, FAH, FAIM, FAM117A, FAM117B, FAM13A, FAM13C, FAM162A, FAM174A, FAM177A1, ZBED8, FAM222A, FAM3B (PMID 21632981)
- SACK1D, TSLIG3A, TSLIG3B, FANCB, FANCL, FARP1, FASTKD1, FASTKD2, FBXL21P, FBXO25, FBXO28, FBXO3, FBXO30, FBXO31, FBXO5, FCHSD2, FDFT1, FDPS, FEM1C, FERMT1, FERMT2, FGA, FGB, FGFR3, FGFR4, FGG, FHIT, FIG4, FIGN, FIGNL1, FILIP1L, FLVCR2, FMC1, FMO5, FMR1, FNDC3B, FNIP2, FOXA1, FOXA3, FOXN3, FOXP1, FPGT, FRAT1, FRAT2, FRK, FRMD3, FRMD4B, FTCD, FUT6, FUT8, FZD7, G2E3, G6PC1, GALM, GAS2, GAS2L3, GATM, GCA, GCFC2, GCNT2, GDPD5, GEMIN2, GEMIN6, GET1, GFM1, GIPC2, GJB1, GLCCI1, GLCE, GLDC, GLMN, GLRX2, GLT8D1, GLUD1, GMDS, GNG4, GNMT, GNPTAB, GPAM, GPC6, GPD1L, GPHA2, GPN1, GPNMB, GPR160, GPRC5C, GPSM2, GPT2, GPX2, GPX8, GSE1, GSTA1, GSTA4, GSTK1, GSTM4, GTF2E2, GTF2H5, GTPBP8, GUCD1, GUF1, GYG2, H4C3, HACD2, HACL1, HAL, HAMP, HAUS1, HAUS3, HBP1, HEATR1, HEATR3, HECTD2, HELZ, HEMK2, HERPUD1, HEXIM2, HHEX, HIBCH, HILPDA, HINT3, HK2, HLF, HLTF, HMGB2, HMGCR, HMGN3, HMMR, HNF4G, HNMT, HNRNPD, HNRNPH1, HOOK1, HOXA3, HOXA4, HOXA5, HOXD1, HP, HPF1, HPR, HS2ST1, HS3ST5, HSD17B2, HSD17B4, HSD17B6, HSPA14, HSPA1A, HSPA1B, HSPA4, HSPA4L, HSPA5 (PMID 21632981)
- HYLS1, IARS1, ICAM1, ICAM3, ICE2, IDH1, IFIH1, IFIT1, IFIT5, IFNAR1, IFT172, IFT70B, IFT80, IGDCC3, IGF2BP3, IGFBP1, IGSF1, IL17RB, IL1R2, IL22RA1, IL6ST, IL7, IMMP1L, IMP3, IMPA2, INHBE, INTS13, INTS8, INTU, IPO8, IQGAP2, IRAK1BP1, IRF2BPL, IRS1, IRX3, ISM2, ISOC1, ISX, ITGAV, ITGB3BP, ITIH1, ITPKA, ITPR1, ITPR2, ITSN1, IVNS1ABP, JAK1, JDP2, JMY, KANK1, KANK4, KAZN, KBTBD3, KBTBD4, KBTBD6, KBTBD7, KCNJ10, KCTD14, KCTD6, KDM1B, KDM3A, KIAA1586, KIF11, KIF14, KIF15, KIF16B, KIF18A, KIF20A, KIF21A, KIF23, KIF2A, KIF3A, KIF4A, KIFAP3, KLC4, KLF3, KLHDC2, KLHL14, KLHL2, KLHL9, KNG1, KNL1, KPNA3, KRIT1, KRT23, KTI12, KYAT3, LACTB, LACTB2, LBR, LBX2-AS1, LEAP2, LGALS2, LGALS8, LGR4, LGR5, LGSN, LIFR, LIMA1, LIN28B, LINC00261, LINC00526, LIPA, LIPC, LIPG, LIPT1, LMAN1, LMBRD1, LMNB1, LMO7, LNPEP, LNX2, LONRF1, LOX, LPAR6, LPGAT1, LRG1, LRIG1, LRIG3, LRMDA, LRRC8D, LRRIQ3, LSS, LYPLAL1, LYZ, MACROD1, MAD1L1, MAGED1, MAGI2, MAGI3, MAL2, MALAT1, MALSU1, MALT1, MAN1A1, MAN1A2, MANEA, MANSC1, MAOA, MAOB, MAP2K6, MAP3K13, MAP3K4, MAP3K8, MAP4K4, MAPDA, MARCHF3, MARS2, MAT1A, MBD4 (PMID 21632981)
- MBIP, MBLAC2, MBNL2, MBNL3, MCUB, SAXO6, ME2, MED21, MED30, MED7, MEIS1, MEIS2, MET, METTL18, METTL21A, METTL5, MFN1, MFSD8, MGA, MGST2, MIA2, MIOS, MIPOL1, MIR1915HG, MIS18BP1, MITD1, MIXL1, MKNK2, MLLT3, MMAB, MMP11, MNS1, MOB1B, MOCOS, MOCS2, MOGAT2, MORN2, MPC1, MPC2, MPDZ, MPHOSPH9, MPP7, MRE11, MRPL20, MRPL23, MRPL39, MRPL47, MRPL50, MRPS31, MSH2, MSH6, MSMO1, MSX1, MT1G, MTARC1, MTERF2, MTERF3, MTFR1, MTHFD2L, MTIF2, MTIF3, MTMR4, MTR, MTREX, MTSS1, MTTP, MTUS1, MUC15, MVD, MXI1, MYL5, MYLK, MYO1B, MYO7A, N4BP2L2, NAALAD2, NADK2, NAP1L5, NAPEPLD, NAT8, NAV2, NBEA, NBN, NCAPG, NCKAP1, NCOA2, NCOA4, NDFIP2, NDRG2, NDUFA3, NEDD4L, NEDD9, NEK1, NEK2, NEK4, NET1, NEXN, NFE2L2, NFE2L3, NFIL3, NGEF, NGLY1, NHERF1, NIF3L1, NINJ2, NIPSNAP3A, NIT2, NKIRAS1, NLK, NME7, NMI, NMT2, NOP9, NQO2, NR0B2, NR1H4, NR2F2, NREP, NTN4, NUAK1, NUBPL, NUDCD2, NUDT9, NUF2, NUP35, NUSAP1, OAF, ODAM, OGFRL1, OIP5, OLFML1, OLFML3, OMA1, ONECUT2, ORC2, ORM1, ORM2, OSBPL11, OSBPL8, OSGEPL1, OSR2, OSTF1, OTUD6B, OXNAD1, OXR1, P4HA1, PABPC1L, PAH, PALMD, PALS1 (PMID 21632981)
- PALS2, PANK1, PAQR3, PAQR8, PAQR9, PARP12, PARPBP, PART1, PASK, PBDC1, PBK, PBX3, PCCA, PCDHB2, PCK1, PCNX4, PCOLCE2, PCSK9, PDE12, PDGFC, PDGFRL, PDIA3, PDIK1L, PDK1, PDK3, PDP2, PDS5B, PDSS2, PECR, PEG10, PELO, PEX13, PEX2, PEX3, PFKFB3, PFKFB4, PGBD3, PGK1, PGM1, PGM2, PGM2L1, PHACTR2, PHF10, PHF14, PHF8, PHGDH, PHKA2, PHKB, PHLDB2, PHTF1, PHTF2, PHYHD1, PHYHIPL, PIF1, PIGN, PIK3AP1, PIK3CA, PIP5K1B, PIPOX, PIR, PKDCC, PKN1, PKP4, PLA2G12B, PLAG1, PLAT, PLCB1, PLD1, PLEKHA2, PLEKHA5, PLK1, PLOD2, PLP1, PLPPR1, PLS1, PLSCR1, PLSCR4, PLXNC1, PMP22, PNMA6A, PNPLA3, POFUT4, POGLUT2, POLE2, POLR1H, POLR3B, POLR3G, POU2AF1, POU2AF3, PPA2, PPARGC1A, PPFIBP2, PPID, PPIL4, PPM1H, PPM1K, PPP1R16A, PPP1R21, PPP1R3C, PPP1R3D, PPP1R9A, PPP2R1B, PPP2R3C, PPP3CA, PPP4R4, PPP6R2, PPWD1, PRELID2, PRKAB2, PRKCI, PRKD3, PRMT5, PRMT9, PROC, PRODH2, PROM1, PRORP, PRORSD1P, PROS1, PROX1, PRP4K, PRR15, PRUNE1, PRXL2C, PSAT1, PSD3, PSIP1, PSMD5, PSME4, PSMG1, PSMG4, PSPH, PSRC1, PSTPIP1, PTCH1, PTGES3, PTGFRN, PTPMT1, PTPRG, PTPRK, PTPRN2, PTTG1, PUS10, PWP1, PXYLP1, PYM1, QPCT, QTGAL, RAB11FIP4, RAB20 (PMID 21632981)
- RAB23, RAB28, RAB40B, RAB42, RAB8B, RABEPK, RAD54B, RANBP6, RAPGEF2, RAPH1, RASA1, RAVER2, RBIS, RBKS, RBM12, RBM45, RBM4B, RBP4, RDH12, REEP3, REEP6, RESF1, RFC3, RFX7, RFXAP, RHBDL2, RHBG, RHOBTB1, RHOBTB3, RHOT1, RHOU, RIGI, RILPL2, RIMKLA, RINT1, RMND1, RNASE4, RNF14, RNF146, RNF43, RNFT1, ROBO1, ROCK2, RPE, RPP38, RPP40, RPS6KA3, RRBP1, RRM2, RRS1, RSAD1, RSRC1, RTCA, RTN4IP1, RUFY1, RUNDC3B, RWDD2A, RYK, SALL1, SAMHD1, SAMTOR, SAP30L, SAPCD2, SASS6, SATB2, SCAND3, SCAPER, SCARNA2, SCFD2, SCLT1, SCMH1, SCML2, SCN1A, SCN9A, SDC2, SDF2L1, SEC11C, SEC22A, SEC24D, SELENBP1, SEMA4G, SENP7, SEPSECS, SERPINA10, SERPINA4, SERPINA6, SERPINA7, SERPINB1, SERPINC1, SERPIND1, SERPINF1, SERPINF2, SERPINI1, SESN3, SETD6, SETDB2, SETMAR, SRSF3, SGK1, SGK3, SGO2, SH3BGRL, SH3BGRL2, SH3D19, SH3PXD2A, SH3YL1, SHPRH, SIN3A, SKAP2, SKIC8, SKIDA1, SKP2, SLC11A2, SLC12A2, SLC13A5, SLC16A4, SLC17A2, SLC18B1, SLC1A2, SLC22A15, SLC22A3, SLC22A5, SLC22A9, SLC23A1, SLC25A1, SLC25A12, SLC25A16, SLC25A20, SLC25A21, SLC25A24, SLC25A43, SLC25A46, SLC26A2, SLC26A3, SLC27A2, SLC29A3, SLC2A2, SLC2A3, SLC2A9, SLC30A1, SLC30A10, SLC33A1, SLC35A1, SLC35D1, SLC35F5, SLC38A11, SLC38A2, SLC38A3, SLC38A4, SLC38A9 (PMID 21632981)
- SLC39A11, SLC39A14, SLC40A1, SLC41A1, SLC41A2, SLC44A3, SLC44A5, SLC49A4, SLC51A, SLC51B, SLC5A9, SLC6A11, SLC6A4, SLC6A8, SLC7A9, SLC9A6, SLCO4C1, SMAD7, SMAP1, SMC2, SMC3, SMIM19, SMIM20, SMIM24, SMIM3, SMPDL3A, SMYD3, SNHG10, SNORA25, SNORA61, SNORC, SNTB1, SNX14, SNX24, SNX7, SOAT1, SOAT2, SOBP, SOCS6, SORBS2, SP5, SPA17, SPAG16, SPAG5, SPAST, SPC25, SPIN3, SPIN4, SPINK1, SPRTN, SPRY1, SPTLC3, SQLE, SRARP, SRSF1, SRSF7, SRSF8, SSBP1, SSUH2, ST6GAL1, STAG1, STARD13, STAU2, STEAP1, STEAP2, STIL, STK26, STK38, STRBP, STXBP5, STYX, SUCLG2, SULT1A1, SULT1A2, SULT1C2, SULT2A1, SUOX, SUSD3, SYBU, SYNC, SYNE4, TADA1, TAF1A, TAF5, TAF9B, TAFA4, TAFA5, TAOK3, TARBP1, TASOR, TBC1D7, TBC1D8B, TBC1D9, TBCK, TCEAL8, TCF12, TCIM, TDP2, TDRD3, TDRD7, TEFM, TET1, TEX9, TFB1M, TFDP2, TFPI, TGIF2, THNSL1, THOC1, THYN1, TIA1, TIFA, TIGD1, TIGD2, TIMM10B, TIMM8A, TIPIN, TJP1, TJP2, TKFC, TLK1, TM2D3, TMBIM4, TMED6, TMEM106A, TMEM117, TMEM126A, TMEM126B, TMEM135, TMEM138, TMEM139, TMEM14A, TMEM165, TMEM168, TMEM170B, FAABTP, TMEM192, TMEM255A, TMEM263, TMEM268, TMEM41B, TMEM45A, TMEM50B, TMEM60, TMEM64, TMEM65, TMEM67, TMEM86B, TMT1A, TMT1B (PMID 21632981)
- TNFRSF19, TNFSF10, TNFSF4, TNS1, TOMM22, TOP2A, TOP2B, TOR1AIP1, TP53RK, TPST2, TRA2A, TRAM1L1, TRAPPC11, TRIM24, TRIM47, TRIM52, TRIM59, TRIP12, TRMT11, TRMT61B, TSEN15, TSHZ1, TSPAN8, TSPYL4, TTC14, TTC27, TTC33, TTC39C, TTK, TTR, TUBA1A, TUBB1, TUBBP5, TUBD1, TUBGCP3, TXNDC15, TXNDC16, TXNIP, TYW3, UBA3, UBA5, UBD, UBE2Q2, UBE3D, UBL3, UCHL3, UFSP2, UGP2, UGT2A3, UGT2B4, UNC50, UPK3A, URB2, USP13, USP4, USP43, USP46, USP6NL, UTP18, UTP20, VANGL1, VASN, VIL1, VLDLR, VPS36, VPS54, VSIG2, VSNL1, WASHC5, WDFY1, WDR12, WDR41, WDR44, WDR5B, WDR7, WDSUB1, WWC1, WWC2, XBP1, XPO1, XPOT, YAE1, YAP1, YARS2, YPEL2, ZBED3, ZBED5, ZBTB10, ZBTB2, ZC2HC1C, ZCCHC2, ZCCHC7, ZDHHC2, ZDHHC21, ZDHHC23, ZFP36L1, ZFP37, ZFP69, ZFP69B, ZFX, ZFYVE16, ZHX2, ZMPSTE24, ZMYM6, ZNF112, ZNF117, ZNF138, ZNF165, ZNF184, ZNF189, ZNF217, ZNF227, ZNF248, ZNF30, ZNF33B, ZNF362, ZNF37BP, ZNF385B, ZNF395, ZNF439, ZNF44, ZNF441, ZNF518A, ZNF552, ZNF555, ZNF559, ZNF565, ZNF57, ZNF573, ZNF594, ZNF608, ZNF639, ZNF652, ZNF684, ZNF700, ZNF708, ZNF711, ZNF788P, ZNF84, ZNRF3, ZSCAN26, ZSCAN31, ZSWIM5, ZXDB (PMID 21632981)
- ADAM15, ADRM1, AMPD2, AOC3, APAF1, ARVCF, ATP6V0B, ATP6V1C1, CAMK1, CASP1, CCND1, CDC37, CDC6, CEACAM5, CITED1, CLDN10, CNOT9, COXFA4, DRG2, EGR1, ELOB, FGL2, FN1, GALNT1, GDF15, GPER1, GRB14, H1-10, H2AC6, HNRNPA0, HNRNPDL, IFNGR2, IL1R1, IL4R, KIF20B, KMT2A, LGALS3BP, MAD2L1, MAP2K4, MAP3K12, MAP4K1, NCOA1, NME4, PAX8, PDK2, PKP2, PLK1, POLA1, POLD2, PPP1R1A, PTPA, PWP2, RALA, RARB, RBM3, RBMS1, RBMS2, RELB, RGN, RGS7, S100P, SART1, SDHC, SFRP1, SIAH1, SIAH2, SMAD5, STAT1, TSPAN3, VRK2, ZBTB14, ZW10 (PMID 15309432)
- AIR, AKT1, APC, BCL2L1, CDC14A, CDC45, CDK6, CDKN2A, CFLAR, CHEK1, CIAPIN1, GSK3B, IL1A, IRAK1, KITLG, MCM2, MCM3, MCM4, MCM6, MCM7, NFKB1, RAD21, RBL1, SMC1A, SNRPD3, STAG2, TFDP1, TP53, WEE1, YWHAQ (PMID 23727915)
- ACACA, ACLY, AMACR, ATM, CTNNB1, CXCR4, DNMT1, EPHB4, FLT4, HDAC4, HIF1A, HPSE, HSPG2, IGF1R, IMPDH1, IMPDH2, MCL1, MGAT5, NDC80, PARP1, PRKDC, SLC2A1, SLC9A1, SPP1, USP2, XIAP (PMID 20596804)
- AKT2, ANAPC1, BCL2L15, CASP8, CDK10, DKK1, EDAR, ESRP1, H1-5, HOXB6, NRP1, OARD1, POGLUT3, RUVBL1, VEGFB (PMID 30152185)
- BCR, CCND2, CCND3, CCNE2, CCNF, CDC16, CDC7, CDK1, CDK2, CDK4, E2F2, E2F3, MYB, PCNA (PMID 14715546)
- FASN, HMGCS1, IDI1, MYD88, RSAD2, SAMD9, SEMA3C, THBS1, TNNC1 (PMID 19729006)
- BRCA1, BRCA2, CDKN1A, FOXO3, GADD45A, PTEN, TADA3 (PMID 36982678)
- ACTA2, GLI2, SHH, SNAI1, VIM, ZEB2 (PMID 33070227)
- AR, KLK3, NKX3-1, ODC1 (PMID 11238180)
- CCL2, CXCL10, CXCL8, TNF (PMID 21756928)
- EGF, EGFR, PLAU, PLAUR (PMID 21308698)
- CCNB1, FBP1, PSCA (PMID 18331776)
- HRAS, KRAS, NRAS (PMID 10652438)
- IRS2, PIK3CB, SLC2A4 (PMID 38040415)
- MIR125A, MIR339, MIR652 (PMID 25896587)
- ABCC4, ABCG2 (PMID 18624906)
- AHRR, ARNT (PMID 21256954)
- BIRC5, TCF7L2 (PMID 19440933)
- COL1A1, MMP9 (PMID 22871832)
- CRP, NOS2 (PMID 17184768)
- IGF1, IGF2 (PMID 20658310)
- IQGAP1, TUBB (PMID 19207037)
- NOS2, PLA2G2A (PMID 20816778)
- TLR2, TLR4 (PMID 20828867)
- ABCB1 (PMID 18283591)
- ABCB11 (PMID 34767876)
- ACP3 (PMID 12391264)
- ADGRE5 (PMID 21738342)
- APOA1 (PMID 25875015)
- BCL2 (PMID 10437144)
- CD74 (PMID 18818744)
- COL3A1 (PMID 12653748)
- CSF2 (PMID 10718847)
- CYP11B1 (PMID 22172629)
- CYP19A1 (PMID 10704911)
- CYP1B1 (PMID 17637178)
- EDN1 (PMID 18234130)
- ESR1 (PMID 11502892)
- ESR2 (PMID 32530119)
- F3 (PMID 12871381)
- FADD (PMID 20361964)
- FZD4 (PMID 34219513)
- HDC (PMID 17191019)
- HGF (PMID 25971889)
- IL1B (PMID 37147755)
- IL6 (PMID 17191106)
- JUN (PMID 38134066)
- MIR148A (PMID 25380086)
- MIR33A (PMID 24165878)
- MMP1 (PMID 11414687)
- MMP3 (PMID 22592909)
- MYC (PMID 15670774)
- NCF1 (PMID 19450372)
- NOS3 (PMID 15740983)
- NT5E (PMID 17643826)
- PTGS2 (PMID 10783318)
- SERPINE1 (PMID 17379280)
- SOD1 (PMID 16082193)
- TGFB1 (PMID 17086741)
- TIMP1 (PMID 11506819)
- VEGFA (PMID 19005980)

Quercetin results in increased expression of mRNA:
- A1BG, ABCA12, ABCC6, ABHD14B, ABHD4, ABLIM3, ABRAXAS1, ACSL5, ACTA1, ACTA2, ACTR1A, ACTR1B, ACYP1, ADA, ADAM9, ADAMTSL4, ADGRG1, ADM, ADPRM, AEN, AFG3L1P, AGBL2, AGO2, AGR2, AKAP12, AKR1B1, ALAS1, ALG13, ALKAL2, AMN1, AMPD3, ANKEF1, ANKH, ANKRA2, ANKRD10, ANKRD12, ANKRD13C-DT, AOC2, AP1S1, AP3M2, APBA3, APLP1, APOBEC3B, APOBEC3G, APOE, APOLD1, APRG1, AQP3, ARFGEF3, ARG2, ARHGAP17, ARHGAP27, ARHGAP5-AS1, ARHGDIB, ARHGEF28, ARRDC2, ARSA, ASAH1, ASAP2, ASB16-AS1, ASB2, ASCC3, ASF1B, ASPH, ASPHD1, ASPRV1, ATF3, ATG16L2, ATG2A, ATL2, ATP13A1, ATP1A1, ATP1B3, ATP2A1, ATP6V1E2, ATR, AXL, B3GAT3, B4GALNT1, BAAT, BAZ1A, BBS4, BCAR1, BCAR3, BCKDK, BCL2L2, BFAR, BHLHE40, BIK, BLM, BLOC1S2, BMAL1, BMAL2, BMERB1, BORCS7, BRD2, BSCL2, BSG, BSN, BTBD2, BTG1, BTG2, C11orf96, C12orf60, C12orf75, C18orf54, C19orf18, C19orf25, C1orf162, C1orf216, C2CD4A, C2orf76, C3orf52, C5AR1, C5AR2, C5orf34, C6orf52, C8G, C9orf152, C9orf85, CA2, CAD, CAMSAP3, CAMTA2, CAPN15, CAPN2, CAPRIN2, CATSPER3, CBX5, CBX6, CC2D1B, CCDC17, CCDC62, CCDC81, CCDC92, CCHCR1, CCN1, CCNB1IP1, CCNE1, CCNE2, CCR7, CD109, CD151, CD3D, CD55, CD59, CD63, CD7, CD83, CD9 (PMID 21632981)
- CD93, CDA, CDC45, CDC6, CDCA5, CDIP1, CDK5R1, CDK5RAP2, CDK9, CDKN2B, CDR2L, CDRT4, CDT1, CEL, CELF1, CEMIP2, CENPU, CENPX, CEP128, CEP135, CEP170B, CEP55, CEP72, CEP89, CERS5, CES2, CFAP251, CHAF1B, CHD2, CHPF, CHRNA10, CHST3, CHTF18, CHTF8, CIP2A, CIRBP, CITED2, CLIP2, CLK1, CLMN, CLP1, CLTB, CLTRN, CMBL, COL7A1, COLEC12, COPE, CORO2B, COX19, COXFA4L3, CP, CPAP, CPED1, CPNE2, CPT1A, CPT1B, CRYGS, CRYM, CSGALNACT1, CSGALNACT2, CSKMT, CSNK2A2, CSRP2, CSTA, CTC1, CTHRC1, CTRL, CTSB, CTSC, CTTN, CUEDC1, CUEDC2, CUZD1, CXCL16, CXCL2, CYBA, CYCS, CYGB, CYP27B1, CYP2C9, CYP2J2, CYP2S1, CYP4F11, DBN1, DCBLD2, DCP1B, DCUN1D2, DDB2, DDIAS, DDX11, DDX39A, DEF8, DFFA, DGCR8, DGKA, DHRS13, DHRS7, DIP2A, DLX2, DMPK, DNAJB2, DNAJC3, DNASE1L1, DNHD1, DNMT1, DNTTIP2, DOCK5, DPH3, DPM2, DPM3, DPYSL4, DRAM1, DRAP1, DSE, DSTN, DTL, DUSP1, DUSP28, DUSP4, DUSP5, DYDC2, DYNC2I2, DYNLT2B, DYNLT3, E2F1, E2F7, EDA2R, EDC3, EDN1, EEF1AKMT3, EFCAB8, EFNB2, EGR1, EGR2, EGR3, EGR4, EI24, EID3, EIF1, EIF2B2, EIF2S1, EIF2S2, ELF3, ELF4, ELK4, ELL2, ELOVL1, ELOVL3, EML2, EMP1 (PMID 21632981)
- EMP3, EPB41L1, EPB41L4A-AS1, EPHA2, EPN3, EPS8, EPS8L2, ERCC1, EREG, ESAM, ETFB, EVA1B, F2R, F2RL1, FADS3, FAM110B, FAM114A1, FAM120C, FAM135A, FAM13B, FAM171A1, FAM193A, FAM193B, FAM209A, FAM209B, FAM228B, FAM50A, FAM53C, FANCG, FARP2, FBXL2, FBXL6, FBXO10, FBXO17, FBXO2, FBXO41, FCER1G, FDXR, FEZ2, FGF18, FGFBP3, FITM1, FKBP10, FKBP8, FLAD1, FLCN, FLNA, FLNB, FLRT3, FNBP1L, FOSL1, FOXM1, FRMD5, FRZB, FSTL3, FXYD2, FXYD5, G6PD, GAA, GABRE, GAD1, GAL3ST1, GALNT10, GALNT3, GALR2, GAN, GAREM1, GASK1B, GATA6, GBF1, GCKR, GCNA, GCOM1, GDA, GDF11, GDF15, GDI1, GEM, GFOD1, GHDC, GINS4, GLA, GLIPR1, GLMP, GLS, GLS2, GLTPD2, GMFG, GMPPB, GNA13, GNAI1, GOLGA8A, GOLT1A, GPAA1, GPANK1, GPAT3, GPATCH2L, GPC1, GPR35, GPR83, GPRC5A, GRB10, GSDMB, GSDME, GSN, GTF2H4, GUCA1B, GULP1, GUSBP11, H1-2, H2AC8, H2BC5, H2BC8, H3C2, H3C4, HBEGF, HCFC1R1, HCLS1, HECTD4, HERC2, HES1, HES4, HEXB, HGS, HIVEP2, HLA-DMA, HMGA1, HMGB1, HMGCL, HOOK3, HPN, HRAS, HS1BP3, HSPA12A, HSPH1, ICAM4, IER2, IER3, IER5, IER5L, IFI27L1, IFI30, IFI6, IGDCC4, IGFBP2, IGFBP4, IKBIP, IL11, IL33R, IL20RB (PMID 21632981)
- IL32, INAFM1, INHBB, INKA2, INO80, INO80B, IP6K2, IQGAP1, IRF3, ISG15, ISYNA1, ITGA10, ITGA2, ITPR3, ITPRIP, ITPRIPL1, JAG1, JAK2, JUN, JUNB, JUND, KAT2B, KATNAL1, KATNBL1, KATNIP, KCNJ14, KCTD13, KHDC4, KHNYN, KIAA0753, KIFC2, KLF4, KLF5, KLF6, KLHL21, KLHL5, KPNA4, KRCC1, KRT15, KRT19, LAD1, LAIR2, LAPTM5, LARP6, LBH, LCN15, LCT, LDAF1, LDLR, LENG8, LETM2, LGALS1, LGALS3, LIF, LIM2, LIPH, LMCD1, LNP1, LPXN, LRCH1, LRP10, LRP5L, LRRC37A3, LSM4, LSMEM1, LSR, LTB4R, LY96, LYN, LYSMD2, LZTR1, MAFF, MAFG, MAN2C1, MAP1B, MAP1LC3B, MAP2K3, MAP3K14, MAP3K9, MAP7D1, MAPK13, MASTL, MATCAP1, MBD6, MCM10, MCOLN1, MDK, MDM2, MECOM, MED10, MED26, MEGF6, MEGF8, METRNL, METTL25B, MFHAS1, MFSD11, MIB2, MICAL1, MICAL3, MICALL1, MICALL2, MICB, MIDN, MIR22HG, MIR4271, MLPH, MMP1, MMP10, MMP12, MMP3, MN1, MOGAT1, MORC4, MPZ, MR1, MRGPRX3, MRI1, MROH1, MROH8, MRPL49, MRPS6, MSANTD1, MSANTD3, MSH5, MT1M, MTA1, MTFR2, MUC13, MVP, MXD1, MYBL1, MYH3, MYL12A, MYL9, MYLIP, MYOF, N4BP2L1, NAA80, NABP1, NACC2, NAGLU, NAGS, NAPB, NAT14, NAT9, NCAPG2, NCEH1, NCF2, NCKIPSD (PMID 21632981)
- NEB, NECTIN4, NELFE, NEMP1, NETO2, NEXN-AS1, NFAT5, NFKB2, NFKBIA, NICOL1, NKAIN1, NKD2, NKIRAS2, NLE1, NMB, NPR3, NR3C1, NR4A1, NSMF, NSRP1, NSUN6, NTAN1, NUCB1, NUDT1, NUDT14, NUP210, NUP62CL, NUP85, NUPR1, OAS3, ORC1, ORC6, ORMDL2, OSBPL10, OSBPL3, OSGIN2, OSTM1, OTUB2, OXTR, PA2G4, PABIR2, PAEP, PALLD, PAN2, PANK2, PAQR5, PCNA, PCNX3, PCSK5, PDE4C, PDLIM7, PEA15, PEAR1, PELI3, PERP, PEX39, PEX6, PGAP1, PGBD1, PGC, PGD, PGS1, PHLDA1, PHLDA2, PHLDA3, PIDD1, PIEZO2, PIGZ, PILRB, PITHD1, PITPNM1, PKM, PKMYT1, PLA2G2A, PLAAT3, PLAC8L1, PLAGL1, PLD3, PLEKHA6, PLEKHG2, PLEKHG4, PLEKHH1, PLEKHM1, PLEKHO1, PLK2, PLK3, PLPBP, PLTP, PLXNA3, PLXNB2, PMAIP1, PNKP, PNMA1, PNP, POLD4, POLE, POLH, POLQ, POLR1D, POLR3D, POPDC2, PPCDC, PPIA, PPM1D, PPM1M, PPP1R13L, PPP1R15A, PPP1R18, PRAG1, PRAP1, PRDM10, PRKAB1, PRKD1, PRKRIP1, PROCR, PRR7, PRRC2B, PRRT1, PRSS30P, PSD4, PSMC3IP, PSMD2, PSMG3-AS1, PTBP1, PTBP2, PTCHD4, PTGR1, PTGR2, PTHLH, PTPRH, PTPRU, PYCR2, PYGB, QDPR, QRICH2, QSOX1, RAB1B, RAB31, RAB3B, RABAC1, RAD51AP1, RAD54L, RAI14, RALB, RALGDS, RAMP1, RANBP10, RAPSN, RARRES2, RASD1 (PMID 21632981)
- RASSF1, RBBP6, RBBP8, RBCK1, RBM19, RBM23, RBM24, RBM38, RBP1, RCBTB1, RECK, RECQL, RECQL4, RELA, RELB, RETSAT, REV3L, RFC4, RFFL, RFNG, RFPL3S, RFWD3, RGCC, RGL1, RGMB, RGS10, RGS19, RGS2, RGS20, RGS5, RHBDD2, RHBDD3, RHBDF2, RHOC, RHOF, RIPK2, RIPPLY3, RLF, RNASEH2A, RND1, RNF141, RNF19B, RNF213, RNF24, RP9P, RPAP1, RPGRIP1L, RPL15, RPL27A, RPL28, RPL32P3, RPPH1, RPS23, RPS6KA1, RRAD, RRAS, RRM1, RRM2B, RRN3P3, RRP7A, RSL1D1, RSRP1, RUSF1, RWDD2B, S100A1, S100A11, S100A13, S100A16, S100A2, S100A3, S100A6, SACS, SAFB, SAFB2, SAMD4A, SAP18, SASH1, SAT1, SCG5, SCNN1A, SDC4, SDHAF4, SELENOO, SEMA3F, SEMA3G, SERINC2, SERPINB2, SERPINE1, SERPINE2, SERTAD1, SESN1, SESN2, SETD5, SF3A2, SF3B4, SFT2D2, SH2B3, SH2D5, SH3BGR, SH3BGRL3, SH3RF1, SHBG, SIRT7, SLC12A4, SLC16A3, SLC16A6, SLC17A9, SLC19A3, SLC20A1, SLC25A30, SLC25A39, SLC25A45, SLC29A1, SLC2A10, SLC2A8, SLC35A2, SLC35G2, SLC37A2, SLC38A1, SLC38A5, SLC39A10, SLC39A4, SLC3A2, SLC4A11, SLC4A7, SLC5A3, SLC66A3, SLC6A12, SLC75A1, SLC7A11, SLC7A5, SLC7A6OS, SLC9A8, SLCO4A1, SLX4IP, SMC6, SMG1, SMG9, SMIM29, SMOX, SMTN, SMURF1, SMURF2, SNAI1, SNAPC4, SNHG1, SNHG11, SNHG29, SNHG32, SNHG8 (PMID 21632981)
- SNORA68, SNX8, SOCS4, SOS1, SOX30, SPAG1, SPATA18, SPATA2L, SPATA33, SPOCD1, SPSB1, SPTBN1, SQOR, SQSTM1, SREBF1, SRGAP3, SRPX, SRPX2, SSR3, ST7L, STARD9, STBD1, STC2, STK16, STK17A, STN1, STX16, STX1A, STX3, STX5, SULF2, SYCE2, SYNGR3, SYTL1, SYTL4, TAB3, TAC4, TAF3, TAF5L, TAGLN, TALDO1, TANGO2, TAP1, TBC1D8, TBX3, TCF19, TCP11L1, TCTA, TENT5A, TENT5B, TENT5C, TEP1, TERT, TEX19, TFPI2, TGFB1, TGFB1I1, THAP10, THAP2, THBS1, TICAM1, TICAM2, TIGAR, TIMELESS, TKT, TLR4, TM4SF1, TM7SF3, TMC7, TMEFF1, TMEM128, TMEM131L, TMEM140, TMEM156, TMEM187, TMEM222, TMEM54, TMEM68, TMEM9B, TMSB10, TMX3, TNFAIP8, TNFRSF10A, TNFRSF10D, TNFRSF11A, TNFRSF12A, TNFRSF14, TNFRSF21, TNKS, TNNC1, TNNI2, TONSL, TOR2A, TP53INP1, TPBG, TPM1, TPM4, TPP1, TRAF4, TRAPPC10, TRAPPC2, TRAPPC6A, TREM2, TRIAP1, TRIM11, TRIM21, TRIM22, TRIM38, TRIM4, TRIOBP, TRMU, TRPV1, TRPV2, TRRAP, TSPAN4, TSPAN5, TSPYL2, TSSK4, TST, TTC17, TTC7B, TTLL3, TTYH3, TUBB2B, TUBB6, TUBGCP6, TUFT1, TUSC3, TXLNA, TXNRD1, TYMS, UAP1L1, UBAP1L, UBAP2, UBASH3B, UBE2E2, UBE2L3, UBE3B, UBR4, UCN, UCP2, UFD1, UFM1, UGCG, UHMK1, UNC5CL, UPF3B, UQCC1, UROD, USP35 (PMID 21632981)
- VAT1, VEGFD, VNN1, VPS16, VRK1, VSIG10L, VTN, WBP1L, WDR47, WDR53, WDR54, WNT11, WWTR1, XPC, XPNPEP3, XRCC3, YJU2B, YRDC, ZBTB1, ZBTB21, ZBTB38, ZC3H6, ZC3H7A, ZFP36, ZFP41, ZFPL1, ZFYVE1, ZFYVE19, ZG16B, ZIC2, ZMAT3, ZNF137P, ZNF211, ZNF225, ZNF23, ZNF260, ZNF280A, ZNF285, ZNF337, ZNF440, ZNF468, ZNF513, ZNF557, ZNF561, ZNF580, ZNF581, ZNF600, ZNF75A, ZNF789, ZNF79, ZNF850, ZNF875, ZSCAN21, ZSCAN4, ZSWIM6, ZWILCH (PMID 21632981)
- ADAM12, BMP1, BMP8A, BRCA2, BRDT, BUB1B, CDH11, CDH2, CTNNA1, CXCL8, EDNRB, EFEMP1, FBLN2, FCGR2B, FGF7, FPR2, GABPB2, GIPC1, GNA15, GYS1, HSF4, IL1B, ITGA6, KRT20, MITF, MUC2, MYC, NEFM, OMG, P2RY2, PDK4, PI4KA, PITX2, PRKCQ, RGS1, RIT2, RXRG, SERPINB3, SERPINB9, SH3BP2, SUB1, TAF9, THBS2, TIMP2, TNFRSF11B, TNFRSF1B, TP53BP2, TSFM, TSG101, VIPR1 (PMID 15309432)
- AK4, BNIP3, BPTF, DARS1, DDIT4, DENR, EPO, FAN1, GBE1, GPI, KLC4, MIF, NDRG1, PFKFB3, PFKP, PGK1, PTGFRN, STC1, TMEM45A, VEGFA, WASH2P, WSB1 (PMID 19729006)
- AP1S2, BCL2L11, CDK7, CNNM4, INTS6L, FGFR1OP2, FRS2, GSKIP, IL1RAP, ITGA5, ITPKC, MAPKBP1, MKNK2, PIK3R3, PLCXD1, PPP2R2D, TRAF6, ZNF684 (PMID 30152185)
- AKT1, APC, BRCA1, CCND1, CDK8, CDKN1C, CREBBP, CUL4B, ERBB2, MSH2, PTEN, RB1, TGFBR2, TP53, TSC1, TSC2, VHL (PMID 14715546)
- ADGRB1, APAF1, CDKN2A, ESR1, GML, IL6, KRAS, MYOD1, TNF, TP73, WT1 (PMID 36982678)
- DUOX2, GPX5, GPX6, GSTZ1, MT3, PRDX2, PTGS1, PXDNL, SELENOS, SOD3 (PMID 22996356)
- BCL2, BID, ENDOG, IL1R1, MAP2K4, MAP3K1, MAPK8, SMC3, TNFRSF1A (PMID 23727915)
- ARAF, ELK1, GRB2, KSR1, MAP2K6, MAPK11, MAPK3 (PMID 27514524)
- DIABLO, FAS, FBXW7, NME1, SCARA3, SMPD1 (PMID 20596804)
- MIR185, MIR192, MIR212, MIR34A, MIR491, MIRLET7E (PMID 25896587)
- CDKN2C, GADD45B, SFN, TP53I3 (PMID 18331776)
- BMP2, RUNX2, SPP1 (PMID 16996034)
- CCL2, PTGS2, VCAM1 (PMID 21371465)
- GPER1, PPARGC1A, PPARGC1B (PMID 32530119)
- AHRR, GSTP1 (PMID 21256954)
- BAD, IGFBP3 (PMID 20658310)
- BGLAP, DSPP (PMID 24102669)
- CASP10, MCL1 (PMID 21933852)
- CTSD, FOS (PMID 15090535)
- CYP24A1, TRPV6 (PMID 26366751)
- GPX1, SOD1 (PMID 18686095)
- GPX2, HMOX1 (PMID 17210444)
- GSTA1, UGT1A1 (PMID 12756216)
- IFNG, IL4 (PMID 12431781)
- LEP, LEPR (PMID 22230496)
- PLAT, PLAU (PMID 11236827)
- PRDX3, PRDX5 (PMID 21051700)
- ABCA1 (PMID 24165878)
- ABCB1 (PMID 15266218)
- ABCC1 (PMID 11836020)
- ABCG2 (PMID 17077187)
- AHR (PMID 22422552)
- AKR1B10 (PMID 34767876)
- APOA1 (PMID 24963805)
- AR (PMID 27132804)
- BAX (PMID 17652743)
- CASP3 (PMID 38134066)
- CDH1 (PMID 33070227)
- CDKN1A (PMID 12934110)
- CLDN4 (PMID 18492835)
- CYP19A1 (PMID 15319488)
- CYP1A1 (PMID 10359656)
- CYP1A2 (PMID 19034627)
- CYP1B1 (PMID 19794518)
- CYP3A4 (PMID 12695340)
- CYP3A5 (PMID 26238175)
- DDIT3 (PMID 24612139)
- ESR2 (PMID 15182386)
- FASLG (PMID 21165570)
- GADD45A (PMID 16211300)
- GCLC (PMID 11864778)
- GCLM (PMID 19576171)
- GSR (PMID 22197970)
- HIF1A (PMID 17364964)
- HSPA5 (PMID 19017364)
- KLK3 (PMID 12391264)
- MIR21 (PMID 25380086)
- MOD2 (PMID 16442130)
- MT2A (PMID 10656621)
- NFE2L2 (PMID 17462537)
- NOS3 (PMID 20021702)
- NQO1 (PMID 11275421)
- NR1I2 (PMID 29933105)
- OGG1 (PMID 19651184)
- PON1 (PMID 15169886)
- PPARG (PMID 25765892)
- SIRT6 (PMID 34219513)
- SQSTM (PMID 25881548)
- TFF1 (PMID 14706564)
- TIMP1 (PMID 11414687)
- TNFRSF10B (PMID 17548900)
- UGT1A6 (PMID 18094037)

Quercetin results in decreased phosphorylation of protein:
- ACTR8, AHNAK, AJUBA, ALYREF, ANLN, ARFGAP1, ARFGAP3, ARFGEF2, ARHGAP21, ARHGEF5, ARID1A, ATG14, BOP1, BUB1, C1orf226, C9orf78, CAAP1, CABLES1, CASKIN2, CD2AP, CDK1, CDK11B, CHAF1A, CHD3, CLK3, CSDE1, CTNNA1, DCP1A, DDX42, DDX59, DHX38, DNLZ, DPF2, DYNC1LI2, EHBP1L1, EI24, EIF2A, EIF5, ENSA, EPHA2, EPS15L1, ERF, ESS2, EXOC4, EZH2, FAM53C, FARP1, FCHSD1, FNBP1, FNBP1L, FNBP4, FOXO1, FTSJ3, FUBP3, GAB2, GAPVD1, GPKOW, GSK3B, GYS1, HDAC7, HDLBP, HEXIM2, HMGA1, HNRNPLL, HSPA1B, ICAM1, ICE1, ITSN2, JUP, KAT8, KIF16B, KLC2, KMT2D, L3MBTL2, LAMTOR1, LMNA, LUZP1, MAP2K2, MAP3K2, MARK2, MAST2, MAZ, MDN1, MEPCE, METTL13, MISP, MPRIP, MPZL1, MTFR1, MTMR12, MTMR9, MYSM1, NADK, NAP1L4, NCAPH2, NFATC2, NFIC, NFKB1, NHSL3, NMT2, NOL12, NPAS2, NPM1, NPM3, NSFL1C, NUDC, NUFIP2, NUP153, NUP50, OSBPL3, OTUD5, PARD3, PARG, PCF11, PEX14, PEX19, PHRF1, PKN2, PKP4, POGZ, POLR1G, POM121, PPHLN1, PPP1R13L, PPP1R3D, PPP4R3A, PRKAR1B, PSEN2, PSIP1, PSMD11, PXN, QSOX2, RAB11FIP1, RALBP1, RAPGEF6, RBM10, RBM12, RER1, RERE, RFC1, RIN1, RING1, RNF113A, RNF34, RNF43, RNPC3, RPS26, RRP12, SAFB2, SCRIB (PMID 35688186)
- SEC31A, SENP3, SIK2, SIN3A, SIPA1L1, SMTN, SNTB1, SPNS1, SRSF2, STK26, TAB3, TACC2, TAF7, TCOF1, TGOLN2, TMEM41B, TMPO, TNRC18, TNS3, TOP2B, TPR, TRIM28, TRIM29, TRIP12, TWF1, UBAP2L, UFD1, URI1, USP1, VCP, VCPIP1, WAPL, WDR62, WIZ, YES1, ZC3H11A, ZC3H13, ZC3H18, ZFYVE16, ZNF316, ZNF318, ZNF576, ZNF609, ZNF652 (PMID 35688186)
- AKT1, ELK1, RAF1 (PMID 12888923)
- JAK2, SRC, STAT3 (PMID 24275163)
- CHUK, NFKBIA (PMID 17184768)
- EIF4EBP3, RPS6KB1 (PMID 20551291)
- GAB1, PAK1 (PMID 25971889)
- MAPK1, MAPK3 (PMID 12653748)
- SMAD2, SMAD3 (PMID 33070227)
- BAD (PMID 18455702)
- EGFR (PMID 18618485)
- ERBB2 (PMID 18655187)
- FOXO3 (PMID 23099361)
- JAK1 (PMID 27175602)
- MTOR (PMID 23094058)
- PTK2 (PMID 15135307)
- RB1 (PMID 16049707)
- STAT1 (PMID 16077199)

Quercetin results in decreased expression of protein:
- ABL1, ADGRG4, ANP32A, CABIN1, CADPS2, CALB1, CBX2, CCT5, CHST5, MT-CO2, CSTF2, CTTNBP2, DDX5, DOCK10, EEF1A2, EEF1B2, FAT1, H2AC20, H2AC8, HBA1, HNRNPA1, HNRNPA2B1, HSP90AA1, HSP90AB1, HSPA2, HSPA6, IQGAP1, IRAG2, KLHL7, LAMA1, MDH1, NACA, NEB, NONO, NPM1, PHLDB1, PTPRN, RAD51C, SDHA, SENP1, SETD2, TFRC, TRAP1, TRPV1, TTN, TUBB, TUFM, USP6NL, VASN, XRCC5, ZNF831 (PMID 19207037)
- CAT, CFAP74, GLUD2, GRPEL1, HBG2, HSPA1B, KIF15, LMNB1, MRPL13, NAA15, NDUFS1, NIN, NME4, P4HB, PA2G4, PKM, RACK1, RBM4, STMN1, TPI1 (PMID 15221776)
- ATP6V1C1, ERP29, GOLGA3, HSPD1, IDH3B, IMMT, KHSRP, KIF1B, LMNA, PRKCB, SDHC, TSFM, VDAC2 (PMID 14750173)
- GRB2, MAP3K3, MMP10, NFKBIA, PLAU, PTK2, RELA, SOS1 (PMID 23645742)
- CREBBP, EP300, SMAD2, SMAD3, SMAD4, TGFBR1, TGFBR2 (PMID 15580028)
- ACTA2, GLI2, SMO, SNAI1, TGFB1, ZEB2 (PMID 33070227)
- CDH2, NANOG, NES, POU5F1, TWIST1, VIM (PMID 22422628)
- AKT1, COL3A1, IGF1R, IRS1, RAF1 (PMID 12653748)
- G3BP1, HK2, LDHA, YWHAZ (PMID 35945655)
- ABCC1, CASP3, HSPB1 (PMID 19112469)
- AR, KLK2, KLK3 (PMID 11238180)
- HRAS, KRAS, NRAS (PMID 10652438)
- ABCC4, ABCG2 (PMID 18624906)
- ALOX15, SOD1 (PMID 30171828)
- BCL2L1, CDK1 (PMID 16049707)
- CCNA2, CDK2 (PMID 20803121)
- CCND1, EGF (PMID 12469199)
- CRP, PTGS2 (PMID 17184768)
- CTNNB1, FOS (PMID 21308698)
- ERBB2, ERBB3 (PMID 15741050)
- FN1, MMP9 (PMID 25481090)
- FZD4, WNT5A (PMID 34219513)
- GSK3A, GSK3B (PMID 16968065)
- KRT8, NDUFS3 (PMID 15748282)
- MMP2, TLR4 (PMID 27279714)
- PROM1, SOX2 (PMID 27468969)
- ABCB1 (PMID 18283591)
- APOB (PMID 25875015)
- BAX (PMID 22555976)
- BCL2 (PMID 10437144)
- BCL2L11 (PMID 20438634)
- BIRC5 (PMID 16082193)
- CAPN1 (PMID 30152185)
- CCNB1 (PMID 10601582)
- CCNE1 (PMID 22431435)
- CDK6 (PMID 25293876)
- CXCL8 (PMID 23099361)
- EGLN1 (PMID 22245592)
- ESR1 (PMID 11502892)
- FOXM1 (PMID 39425454)
- GSTT1 (PMID 22830632)
- HSF1 (PMID 27041924)
- HSPA1A (PMID 17234771)
- IL6 (PMID 25830055)
- MCL1 (PMID 12874837)
- MDM2 (PMID 21933852)
- MET (PMID 25971889)
- MMP1 (PMID 11414687)
- MMP3 (PMID 22592909)
- MMP7 (PMID 15725655)
- MTOR (PMID 40009568)
- MYC (PMID 15670774)
- NFE2L2 (PMID 22197970)
- NOS2 (PMID 12144868)
- PIN1 (PMID 20804812)
- PLD1 (PMID 21867678)
- PRKCA (PMID 26311153)
- SIRT1 (PMID 25896587)
- SLC40A1 (PMID 25058155)
- SP1 (PMID 18377872)
- TIMP1 (PMID 11506819)
- TP53 (PMID 16948901)
- TYMS (PMID 16573383)
- VEGFA (PMID 19005980)
- XIAP (PMID 18359480)

Quercetin results in increased expression of protein:
- ANXA4, APAF1, CENPF, CEP152, EIF3B, GSTM5, HSPA1A, HSPA5, HSPA8, KRT18, KRT19, KRT8, MAD1L1, MYH9, NAA15, PFN1, PHGDH, PKM, PLEC, RAD50, RUVBL1, SERPINB1, SFN, TPI1, TSGA10 (PMID 14750173)
